5-Hydroxy-2-oxo-4-ureido-2,5-dihydro-1H-imidazole-5-carboxylate + H+ <=> (R)(-)-Allantoin + CO2
KEGG reaction R06605

[Equation]
5-Hydroxy-2-oxo-4-ureido-2,5-dihydro-1H-imidazole-5-carboxylate + H+ <=> (R)(-)-Allantoin + CO2

[Compounds]
CO2 (C00011, CO2)
H+ (C00080, H)
(R)(-)-Allantoin (C02348, C4H6N4O3)
5-Hydroxy-2-oxo-4-ureido-2,5-dihydro-1H-imidazole-5-carboxylate (C12248, C5H6N4O5)

[Substrate-product pairs]
(R)(-)-Allantoin / 5-Hydroxy-2-oxo-4-ureido-2,5-dihydro-1H-imidazole-5-carboxylate (RC01551)

[Pathways]
Purine metabolism (map00230)
Metabolic pathways (map01100)
Microbial metabolism in diverse environments (map01120)

[Comment]
unclear reaction
